Biosynthesis of butyrivibriocin OR79 in Butyrivibrio fibrisolvens

Organism: Butyrivibrio fibrisolvens (NCBI taxon 831)
Biosynthetic class: ribosomal, RiPP (RiPP type Lanthipeptide)
Locus: AF062647.2
Annotation: completeness unknown, quality questionable.

Compounds
- butyrivibriocin OR79

Genes, in cluster order
- AAD24811.1: unknown
- AAD24812.1: unknown
- AAD24813.1: unknown
- AAD24814.1: unknown
- bvi79 (AAC19355.1): butyrivibriocin OR79. predicted role: biosynthetic, additional; domains L_biotic_A
- AAC19356.1: unknown. predicted role: biosynthetic; domains DUF4135, LANC_like

References: PMID 10224011